Operon: pfkA
Organism: Escherichia coli K-12 MG1655
Source: RegulonDB 14.5
Location: 4107552-4108514, forward strand
Promoter sequences: the transcription start is the capital letter

Genes in order:
1. pfkA (b3916): 6-phosphofructokinase 1

Transcription units:
- pfkA, from promoter pfkAp1 (sigma70), start -30 from pfkA, sequence tactatttgcacattcgttggatcacttcgatgtgcaagaagacttccggcaacagatttCattttgcattccaaagttca; ends at a mapped terminator. Weak evidence, PMID 23274360, 21272324.
- pfkA, from promoter pfkAp (sigma38), start -78 from pfkA, sequence accgccatttggcctgacctgaatcaattcagcaggaagtgattgttatactatttgcacAttcgttggatcacttcgatg; repressed by Cra; ends at a mapped terminator. Weak evidence, PMID 23274360, 21272324.
- pfkA, from promoter pfkAp3 (sigma38), start -30 from pfkA, sequence tactatttgcacattcgttggatcacttcgatgtgcaagaagacttccggcaacagatttCattttgcattccaaagttca; ends at a mapped terminator. Weak evidence, PMID 23274360, 21272324.
- pfkA, from promoter pfkAp2 (sigma70), start -78 from pfkA, sequence accgccatttggcctgacctgaatcaattcagcaggaagtgattgttatactatttgcacAttcgttggatcacttcgatg; repressed by Cra; ends at a mapped terminator. Weak evidence, PMID 23274360, 21272324.
